(Z)-N,N'-(but-2-ene-2,3-diyl)diacetamide (cpd34308) in ModelSEED biochemistry

formula C8H14N2O2, charge 0, mass 170.211; SMILES CC(=O)N/C(C)=C(/C)NC(C)=O; InChIKey FTTNHUULIMOCKS-WAYWQWQTSA-N

Synonyms: BDNA

MetaCyc CPD-15902

Formed in:
- O2 + H+ + NADH-P-OR-NOP + 2,3,5,6,-tetramethyl-1,4-pyrazine <=> NAD-P-OR-NOP + (Z)-N,N'-(but-2-ene-2,3-diyl)diacetamide (rxn48140)
Consumed in:
- H2O + (Z)-N,N'-(but-2-ene-2,3-diyl)diacetamide <=> Acetamide + N-(3-oxobutan-2-yl)acetamide (rxn42614)